Pathway: AMP biosynthesis via de novo pathway
Organism: Corynebacterium ammoniagenes (Brevibacterium ammoniagenes)

Class: Purine metabolism

Sub-pathway: AMP from IMP
Step 1 of 2: Adenylosuccinate synthetase, gene purA, UniProt Q9RHX5, EC 6.3.4.4
  IMP + L-aspartate + GTP = N(6)-(1,2-dicarboxyethyl)-AMP + GDP + phosphate + 2 H(+) [RHEA:15753]
  Cofactors: Mg(2+)
  Location: Cytoplasm
  Function: Plays an important role in the de novo pathway of purine nucleotide biosynthesis. Catalyzes the first committed step in the biosynthesis of AMP from IMP.
  Evidence for the pathway: by sequence model
